Curated chemical-gene interactions, Comparative Toxicogenomics Database
Organism: Cricetulus griseus

The compound results in increased activity of protein:
- CASP3 (PMID 16215684)

Interactions in context:
- acetyl-aspartyl-glutamyl-valyl-aspartal inhibits the reaction [the compound results in increased activity of CASP3 protein] (PMID 16215684)

Compound: Aclarubicin (MeSH D015250)
